Putative mechanism of artemisinin neuroprotective action against 6-OHDA and MPP+-induced neuronal injury
Artemisinin Confers Neuroprotection against 6-OHDA-Induced Neuronal Injury In Vitro and In Vivo through Activation of the ERK1/2 Pathway. Qin Li, et al. Molecules. 2023 Jul;28(14). PMC10385954, F13

Putative mechanism of artemisinin neuroprotective action against 6-OHDA and MPP+-induced neuronal injury. Artemisinin stimulated ERK1/2 related signaling pathway in neuronal cells and the brain of the PD mice model, resulting in the reduction of oxidative stress, correction of mitochondrial dysfunction, and inhibition of apoptosis

Candidate Homo sapiens genes, from OCR of the figure and alias matching: GRB2, FYN, SRC
